# AR-CDC25B complex

Organism: Homo sapiens
Source: CORUM
Cell line: in vitro
Purification: two hybrid; gst pull down
Reference: PMID 12569365

CDC25B is a cell cycle regulator that functions as a dual-specific phosphatase to mediate cell cycle progression by activating the cyclin-dependent kinases. CDC25B interacts directly with the androgen receptor (AR) and stimulates AR-dependent transcription independent of its protein phosphatase activity. Moreover, P/CAF and CBP interact and synergize with CDC25B and further enhance its coactivation activity (PMID: 17940184). Interaction between AR and CDC25B is ligand-independent.

Subunits (2):
- CDC25B (cell division cycle 25B): M-phase inducer phosphatase 2
- AR (androgen receptor): Androgen receptor

Functions: nucleus; positive regulation of DNA-templated transcription; cellular response to steroid hormone stimulus
Disease: CDC25B overexpression correlates with the histological tumor grade of prostate tumors.
Drugs: Using luciferase reporter gene experiments in LNCaP cells and HeLa cells, it was shown that (the non-FDA approved drug) Metribolone (R1881) increases the activity of the AR-CDC25B complex (PMID: 12569365).
